TFIIIC containing complex

Organism: Homo sapiens

Subunits:
General transcription factor 3C polypeptide 1 (GTF3C1, UniProt Q12789). Required for RNA polymerase III-mediated transcription. Component of TFIIIC that initiates transcription complex assembly on tRNA and is required for transcription of 5S rRNA and other stable nuclear and cytoplasmic RNAs. Binds to the box B promoter element.
General transcription factor 3C polypeptide 2 (GTF3C2, UniProt Q8WUA4). Required for RNA polymerase III-mediated transcription. Component of TFIIIC that initiates transcription complex assembly on tRNA and is required for transcription of 5S rRNA and other stable nuclear and cytoplasmic RNAs. May play a direct role in stabilizing interactions of TFIIIC2 with TFIIIC1.
General transcription factor 3C polypeptide 3 (GTF3C3, UniProt Q9Y5Q9). Involved in RNA polymerase III-mediated transcription. Integral, tightly associated component of the DNA-binding TFIIIC2 subcomplex that directly binds tRNA and virus-associated RNA promoters.
General transcription factor 3C polypeptide 4 (GTF3C4, UniProt Q9UKN8), EC 2.3.1.48. Essential for RNA polymerase III to make a number of small nuclear and cytoplasmic RNAs, including 5S RNA, tRNA, and adenovirus-associated (VA) RNA of both cellular and viral origin. Has histone acetyltransferase activity (HAT) with unique specificity for free and nucleosomal H3. May cooperate with GTF3C5 in facilitating the recruitment of TFIIIB and RNA polymerase through direct interactions with BRF1, POLR3C and POLR3F. May be localized close to the A box.
General transcription factor 3C polypeptide 5 (GTF3C5, UniProt Q9Y5Q8). Involved in RNA polymerase III-mediated transcription. Integral, tightly associated component of the DNA-binding TFIIIC2 subcomplex that directly binds tRNA and virus-associated RNA promoters.